Candidate Homo sapiens genes, from OCR of the figure and alias matching: RAC1, TRAF6, CDC42, RHO

Caption: Modulation of mammalian MAPK pathways by effector proteins: This figure depicts the various components of MAPK pathways targeted by the bacterial effector proteins. The inhibitory (red Ʇ) or stimulatory (green →) effects of bacterial effectors on specific MAPK components are shown. The effector proteins are color-coded based on the bacterial colors (see inset). Notably, bacterial effectors seem to target multiple components of the canonical but not of the non-canonical pathways. Additionally, TAK1, a major MAPK component, appears to be targeted by various effectors. The reason for that could be the predominant involvement of TAK1 in eliciting proinflammatory responses. MAPKs can be indirectly affected by effectors whose mechanism of action on MAPKs is unclear. Examples are represented by the A/E pathogen effector Map and the Cholerae effector VopE, which regulate MAPK activity by targeting mitochondria. Additionally, some effector effects on MAPKs have been researched in yeast cells. For simplicity, both cases of MAPK targeting modes are not depicted in the Figure but are described in the text. For a similar reason, we did not include the effects of secreted toxins
Paper: Mitogen-Activated Protein Kinases (MAPKs) and Enteric Bacterial Pathogens: A Complex Interplay. Ipsita Nandi, et al. Int J Mol Sci. 2023 Aug;24(15). PMC10419152, F2
Pathway figure: Mammalian MAPK pathways by effector proteins: This figure depicts the various components of MAPK pathways targeted by the bacterial effector proteins
